BNIP1: pathway-derived functional interactions
Reactome functional interaction network. Organism: Homo sapiens.

BNIP1 is functionally linked, without direction, to [same complex, shared input] ARCN1, COPA, COPB1, COPB2, COPE, COPG1, COPG2, COPZ1, COPZ2, KDELR1, KDELR2, KDELR3, NAPA, NBAS, NSF, RAB1B, RINT1, SEC22B, SURF4, TMED10, TMED2, TMED3, TMED7, TMED9, ZW10.
BNIP1 is functionally linked, without direction, to [same complex] STX18, USE1.
BNIP1 is functionally linked, without direction, to [shared input] CENPE, KIF11, KIF15, KIF18A, KIF22, KIF23, KIF26A, KIF2A, KIF2B, KIF2C, KIF3A, KIF3B, KIF3C, KIF4A, KIF4B, KIF5A, KIFAP3, KLC1, KLC2, RACGAP1.